OptFlux repository model iFap484: Pyruvate
Organism: Faecalibacterium prausnitzii
11 reactions and 13 genes.

1. oxaloacetate decarboxylase (OAADC), EC 4.1.1.3
   H+ + Oxaloacetate_C4H4O5 → CO2_CO2 + Pyruvate_C3H4O3  (cytosol)
   Genes: FAEPRAA2165_01390 and FAEPRAA2165_01538

2. phosphoenolpyruvate carboxykinase (PPCK), EC 4.1.1.49
   ATP_C10H16N5O13P3 + Oxaloacetate_C4H4O5 ⇌ ADP_C10H15N5O10P2 + CO2_CO2 + Phosphoenolpyruvate_C3H5O6P  (cytosol)
   Genes: FAEPRAA2165_02748

3. pyruvate oxidoreductase (POX1)
   Pyruvate_C3H4O3 + Oxidized ferredoxin_X + Coenzyme A_C21H36N7O16P3S ⇌ CO2_CO2 + Reduced ferredoxin_X + Acetyl-CoA_C23H38N7O17P3S  (cytosol)
   Genes: FAEPRAA2165_00243

4. carbon monoxide dehydrogenase / acetyl-CoA synthase 2 (CODH2r)
   H2O_H2O + 2 Oxidized ferredoxin_X + CO_CO ⇌ 2 H+ + CO2_CO2 + 2 Reduced ferredoxin_X  (cytosol)
   Genes: FAEPRAA2165_01590

5. phosphotransacetylase (PTAr), EC 2.3.1.8
   Phosphate_H3O4P + Acetyl-CoA_C23H38N7O17P3S ⇌ Coenzyme A_C21H36N7O16P3S + Acetyl phosphate_C2H5O5P  (cytosol)
   Genes: FAEPRAA2165_01225

6. pyruvate formate lyase (PFL), EC 2.3.1.54
   Pyruvate_C3H4O3 + Coenzyme A_C21H36N7O16P3S → Formate_CH2O2 + Acetyl-CoA_C23H38N7O17P3S  (cytosol)
   Genes: FAEPRAA2165_02890

7. acetate kinase (ACKr), EC 2.7.2.1
   ADP_C10H15N5O10P2 + Acetyl phosphate_C2H5O5P → ATP_C10H16N5O13P3 + Acetate_C2H4O2  (cytosol)
   Genes: FAEPRAA2165_02497

8. pyruvate, phosphate dikinase (RHEA_10759), EC 2.7.9.1
   ATP_C10H16N5O13P3 + Phosphate_H3O4P + Pyruvate_C3H4O3 → H+ + Phosphoenolpyruvate_C3H5O6P + Diphosphate_H4O7P2 + AMP_C10H14N5O7P  (cytosol)
   Genes: FAEPRAA2165_00660

9. methylglyoxal synthase (MGSA), EC 4.2.3.3
   Dihydroxyacetone phosphate_C3H7O6P → Phosphate_H3O4P + Methylglyoxal_C3H4O2  (cytosol)
   Genes: FAEPRAA2165_01421 and FAEPRAA2165_01565

10. malic enzyme (NAD) (ME1), EC 1.1.1.38
   NAD+_C21H27N7O14P2 + L-Malate_C4H6O5 → CO2_CO2 + Pyruvate_C3H4O3 + NADH_C21H29N7O14P2  (cytosol)
   Genes: FAEPRAA2165_03473

11. lacaldehyde reductase (R-propane-1,2-diol forming) (LCARR), EC 1.1.1.77
   H+ + NADH_C21H29N7O14P2 + D-Lactaldehyde_C3H6O2 ⇌ NAD+_C21H27N7O14P2 + (R)-Propane-1,2-diol_C3H8O2  (cytosol)
   Genes: FAEPRAA2165_01852